MNXR132112: reaction in the MetaNetX namespace

Reaction: NADH (MNXM10) + N-Carbobenzoxy-6-amino-2-oxohexanoic acid (MNXM164952) = N-Carbobenzoxy-L-oxylysine (MNXM164953) + NAD(+) (MNXM8)
Not balanced or not checked.
Compounds:
- NADH (MNXM10; chebi:57945), C21H27N7O14P2, charge -2, SMILES NC(=O)C1=CN([C@@H]2O[C@H](COP(=O)([O-])OP(=O)([O-])OC[C@H]3O[C@@H](N4C=NC5=C4N=CN=C5N)[C@H](O)[C@@H]3O)[C@@H](O)[C@H]2O)C=CC1
- N-Carbobenzoxy-6-amino-2-oxohexanoic acid (MNXM164952; sabiorkM:28945)
- N-Carbobenzoxy-L-oxylysine (MNXM164953; sabiorkM:28944)
- NAD(+) (MNXM8; chebi:57540), C21H26N7O14P2, charge -1, SMILES NC(=O)C1=CC=C[N+]([C@@H]2O[C@H](COP(=O)([O-])OP(=O)([O-])OC[C@H]3O[C@@H](N4C=NC5=C4N=CN=C5N)[C@H](O)[C@@H]3O)[C@@H](O)[C@H]2O)=C1
EC numbers: 1.1.1

The same reaction in each source database:
- SABIO-RK 13533: NADH + H+ + N-Carbobenzoxy-6-amino-2-oxohexanoic acid = NAD+ + N-Carbobenzoxy-L-oxylysine
